Cholestane conjugate
====================

SwissLipids class SLM:000782305.
Parent class: Cholestane derivatives
ChEBI: CHEBI:167105
Lipid structures in the class: 4